Organism: Homo sapiens

Regulation collected from pathway and interaction resources:
1. AR (Androgen receptor) regulates transcription of [this gene product] [HTRIdb; PMID 20610535]

Intercellular roles and location: ecm, secreted

Target: OLFML2B
Identifier: Q68BL8
Protein name: Olfactomedin-like protein 2B